# SLC25A27
Type: protein
Organism: Homo sapiens
Identifier: O95847
Protein name: Mitochondrial uncoupling protein 4

Curated causal relations that act on it:
NfKb-p65/p50 (complex: NFKB1, RELA) increases the expression of SLC25A27 by transcriptional regulation.
  Evidence (PMID 20385226): We present the first direct evidence that UCP4 is regulated by NF-kappaB, mediated via a functional NF-kappaB site in its promoter region, and that UCP4 has a significant role in NF-kappaB prosurvival signaling, mediating its protection against MPP(+) toxicity. NF-kappaB inhibition significantly suppressed the MPP(+)-induced increase in UCP4 expression.